canavanine biosynthesis (MetaCyc pathway; reactions matched in BKMS-react)

1. O-ureido-L-homoserine + L-aspartate + ATP = H+ + canavaninosuccinate + AMP + diphosphate
   enzyme: argininosuccinate synthase (EC 6.3.4.5) [Homo sapiens ASS1; Mus musculus Ass1; Saccharomyces cerevisiae S288C ARG1; Escherichia coli K-12 argG; Arabidopsis thaliana At4g24830; Bacillus subtilis subsp. subtilis str. 168 argG]
   note: natural substrates
   ids: MetaCyc RXN-10
2. L-homoserine + ammonium + oxidized electron carrier = L-canaline + reduced two electron carrier + H+
   enzyme: no enzyme assigned
   note: natural substrates, generic
   ids: MetaCyc RXN-25
3. L-canaline + carbamoyl phosphate = O-ureido-L-homoserine + phosphate
   enzyme:  (EC 2.1.3)
   note: natural substrates
   ids: MetaCyc RXN-9
4. canavaninosuccinate = L-canavanine + fumarate
   enzyme: argininosuccinate lyase (EC 4.3.2.1) [Homo sapiens ASL; Mus musculus Asl; Saccharomyces cerevisiae S288C ARG4; Escherichia coli K-12 argH; Arabidopsis thaliana At5g10920; Bacillus subtilis subsp. subtilis str. 168 argH]
   note: natural substrates
   ids: MetaCyc RXN-22
Gene names in square brackets are Swiss-Prot proteins with that EC number.